Pathway figure: Autophagy-targeted therapy to modulate age-related diseases: Success, pitfalls, and new directions
Paper: Autophagy-targeted therapy to modulate age-related diseases: Success, pitfalls, and new directions. Waleska Kerllen Martins, et al. Curr Res Pharmacol Drug Discov. 2021;2:100033. PMC8663935, F1
Automatic matches of the figure's words to Homo sapiens gene names (unchecked): GRB2, TSC1, RHEB, PTEN, DEPTOR, MLST8, PDK1, TFEB, TFE3, ULK1

Caption: Overview of the PI3K/AKT/mTOR pathway. Depending on upstream and downstream regulators of these networks' autophagy may be activated or inhibited. Growth factors (e.g., cytokines and hormones) induce PI3K/AKT signaling process by binding and activating the receptor tyrosine kinases or G-protein-coupled receptors. AKT phosphorylation by PDK1 can be modulated by either (PI3K Class I) and (PTEN) proteins, allowing it to become activated or inactivated, respectively. For instance, berberine inhibits PTEN expression that leads to increased AKT phosphorylation responsible for downstream phosphorylation of mTOR and consequent autophagy inhibition (). Aside from PDK1, mTORC2 also positively regulates AKT. When active, AKT can relieve the TSC1/2 complex towards Rheb to stimulate the kinase activity of mTORC1 and consequent promotion of protein, lipid, and nucleotide synthesis. On the other hand, AMPK phosphorylates the TSC1/2 complex with consequent Rheb inhibition and mTORC1 activity lessening, which leads to the initiation of autophagy and lysosomes biogenesis. Aside from AKT and AMPK, ERK also represents a promising target for the regulation of mTORC1. The proteins shown in the figure are not drawn to scale. For more details in the mTOR pathway see (). Figure created with BioRender.com.
